Metabolism of signalling nucleotides

Organism: Bacillus subtilis 168
Source: SubtiWiki functional category

Genes and their functions:
- cdaA (BSU_01750): synthesis of c-di-AMP
   product: diadenylate cyclase
   EC: 2.7.7.85
   reaction: synthesis of c-di-AMP from two molecules of ATP [PMID 23192352]; 2 ATP => c-di-AMP + 2 diphosphate (according to UniProt)
   cofactors: Mn2+ [PMID 31118276, 25605729]
   effectors: the interaction with cdaR stimulates the diadenylate cyclase activity of cdaA if the cell wall is defective (e.g. as a result of ponA inactivation) [PMID 40528006, 23192352]; the interaction with cdaR inhibits the diadenylate cyclase activity of cdaA (shown in S. aureus) [PMID 30668586]; the interaction with glmM inhibits the diadenylate cyclase activity of cdaA ([PMID 34678313]) under conditions of osmotic stress (shown in L. monocytogenes) [PMID 32250026]
   localization: cell membrane [PMID 26240071]
- cdaR (BSU_01760): regulation of c-di-AMP synthesis
   product: effector protein controlling cdaA diadenylate cyclase activity
   reaction: senses cell wall defects [PMID 40528006]; stimulates cdaA activity upon protein-protein interaction under conditions of cell wall defects [PMID 40528006, 23192352]
   localization: cell membrane, oriented towards the outside [PMID 26240071]
- cdaS (BSU_19430): synthesis of c-di-AMP
   product: sporulation-specific diadenylate cyclase
   EC: 2.7.7.85
   reaction: synthesis of c-di-AMP from two molecules of ATP [PMID 23192352]; 2 ATP => 3',3'-c-di-AMP + 2 diphosphate (according to UniProt)
- darB (BSU_14130): control of rel activity, trigger of the stringent response under conditions of potassium starvation
   product: c-di-AMP binding protein
   reaction: apo-darB (under conditions of potassium starvation) binds to rel to trigger (p)ppGpp accumulation [PMID 33619274]
   effectors: binds c-di-AMP [PMID 33619274, 31061098], this prevents binding to rel [PMID 33619274]
- dgcK (BSU_09120): synthesis of c-di-GMP
   product: diguanylate cyclase
   reaction: synthesis of c-di-GMP from two molecules of GTP [PMID 23893111]
   localization: cell membrane at cell poles and septa, probably close to ydaK [PMID 28536559]; present at a single site in the cell membrane [PMID 32156823]
- dgcP (BSU_29650): synthesis of c-di-GMP
   product: diguanylate cyclase
   reaction: synthesis of c-di-GMP from two molecules of GTP [PMID 23893111]
   localization: cytoplasma, forms subcellular clusters at the periphery of exponentially growing cells [PMID 28536559]
- dgcW (BSU_13420): synthesis of c-di-GMP
   product: diguanylate cyclase and potential phosphodiesterase
   reaction: synthesis of c-di-GMP from two molecules of GTP [PMID 23893111]
   localization: cell membrane (according to Swiss-Prot)
- disA (BSU_00880): control of sporulation initiation, synthesis of c-di-AMP
   product: DNA integrity scanning protein, has diadenylate cyclase activity
   EC: 2.7.7.85
   reaction: synthesis of c-di-AMP from two molecules of ATP [PMID 23192352, 21566650]; 2 ATP => c-di-AMP + 2 diphosphate [PMID 23192352, 21566650]; binds to abasic DNA lesions [PMID 37250769]; binds recA to inhibit its activity [PMID 30916351]; limits recG activities at stalled or reversed replication forks [PMID 34073022]; limits ruvA-ruvB-mediated fork remodeling and recU-mediated HJ cleavage to provide time for damage removal and replication restart in order to preserve genome integrity [PMID 34768753]
   cofactors: Mn2+ [PMID 26014055]
   effectors: radA is an inhibitor of disA activity [PMID 23760274]; the presence of potassium results in enhanced activity [PMID 28420751]
   localization: see a video showing the movement of DisA in the cell (in real time) [PMID 16713562]; forms discrete globular foci in germinating spres that colocalize with the nucleoid [PMID 24244006]; forms rapidly moving focus that pauses at recA-mediated recombination intermediates upon induction of DNA damage during spore development [PMID 30916351]
- gdpP (BSU_40510): control of sporulation initiation, cell wall homeostasis
   product: c-di-AMP phosphodiesterase
   reaction: cyclic dinucleotide phosphodiesterase, hydrolysis of cyclic di-AMP [PMID 19901023]; 3',3'-c-di-AMP + H2O => 5'-O-phosphonoadenylyl-(3'→5')-adenosine + H+ (according to UniProt)
   effectors: ppGpp inhibits cyclic dinucleotide phosphodiesterase activity [PMID 19901023]; Heme binding suppresses phosphodiesterase activity [PMID 21257773]
   localization: cell membrane (according to UniProt)
- glmM (BSU_01770): cell wall synthesis, control of c-di-AMP synthesis
   product: phosphoglucosamine mutase, required for cell wall synthesis
   EC: 5.4.2.10
   reaction: D-glucosamine 6-phosphate => α-D-glucosamine 1-phosphate (according to UniProt); inhibition of cdaA activity ([PMID 34678313]) under conditions of osmotic stress (demonstrated in L. monocytogenes ) [PMID 32250026]
   modification: phosphorylation on Ser-100 [PMID 17218307, 17726680, 20097688], this is an autophosphorylation [PMID 20097688]
   essential: yes
- lysS (BSU_00820): translation
   product: lysyl-tRNA synthetase
   EC: 6.1.1.6
   reaction: ATP + L-lysine + tRNALys => AMP + diphosphate + L-lysyl-tRNALys (according to UniProt)
   localization: cytoplasm (according to UniProt)
   essential: yes
- nahA (BSU_34780): initiation of RNA degradation
   product: RNA pyrophosphohydrolase
   reaction: converts primary transcripts to 5’-monophospate RNA [PMID 31740579]; prefers G-initiating  RNAs  and required at least one unpaired nucleotide at the 5’-end  of  its  substrates, with  the  5’-terminal nucleotide determining whether primarily ortho- or pyrophosphate is released [PMID 31740579]
   cofactors: Mn2+ [PMID 31740579]
- pdeH (BSU_31740): degradation of c-di-GMP
   product: c-di-GMP degrading phosphodiesterase
   EC: 3.1.3.71
   reaction: degradation of c-di-GMP [PMID 23893111]
- pgpH (BSU_25330): control of c-di-AMP homeostasis
   product: c-di-AMP specific phosphodiesterase
   reaction: hydrolysis of c-di-AMP to 5'-pApA [PMID 25583510]; 3',3'-c-di-AMP + H2O => 5'-O-phosphonoadenylyl-(3'→5')-adenosine + H+ (according to UniProt)
   cofactors: Mn2+ [PMID 25583510]
   effectors: ppGpp acts as allosteric inhibitor of phosphodiesterase activity (in Listeria monocytogenes) [PMID 25583510]
   localization: cell membrane [PMID 25583510]
- radA (BSU_00870): homologous recombination, control of c-di-AMP formation, co-ordination of responses to replicative stress and genetic recombination
   product: branch migration transferase, 6-O-methylguanine-DNA methyltransferase
   reaction: reduces the activity of disA [PMID 23760274]; binds ssDNA and Holliday junctions (preferentially over dsDNA) [PMID 30877841]; promotes recA-mediated DNA strand exchange [PMID 30877841]; ATPase and 5' => 3' DNA helicase activity [PMID 30877841]; unwinds forked DNA in the 5′→3′ direction [PMID 31350886]
   localization: cytoplasm (according to UniProt)
- rel (BSU_27600): synthesis and degradation of (p)ppGpp, triggering the stringent response regulon
   product: GTP pyrophosphokinase
   EC: 2.7.6.5
   reaction: ATP + GTP => AMP + pppGpp (according to UniProt)
   effectors: (p)ppGpp synthesis is activated by uncharged tRNAs in a ribosome-dependent manner [PMID 33330919]; synthetase activity of RelA is activated by pppGpp binding to an allosteric site in the NTD region [PMID 33330919]; hydrolase activity of ReAl is inhibited by (p)ppGpp [PMID 34416138]; the interaction with comGA inhibits the hydrolysis of ppGpp [PMID 25899641]; heat stress triggers (p)ppGpp synthesis [PMID 32176689]; the presence of immature tRNAs due to depletion of RNase P or RNase Z triggers (p)ppGpp synthesis by rel [PMID 31003868]; interaction with apo-darB (under conditions of potassium starvation) triggers (p)ppGpp synthesis and inhibits (p)ppGpp hydrolysis [PMID 33619274]
- sasA (BSU_38480): ppGpp synthesis independent from stringent response
   product: (p)ppGpp synthetase
   reaction: ATP + GTP => AMP + ppGpp (according to UniProt)
- sasB (BSU_11600): ppGpp synthesis independent from stringent response
   product: (p)ppGpp synthetase
   reaction: ATP + GTP => AMP + guanosine 3'-diphosphate 5'-triphosphate (according to UniProt)
   effectors: allosterically activated by pppGpp [PMID 26460002], this is inhibited by the sasA product pGpp [PMID 35594298]
- ycnB (BSU_03840): secretion of cyclic di-AMP
   product: c-di-AMP exporter
   reaction: secretion of cyclic di-AMP [PMID 29588402]
   localization: cell membrane (according to UniProt),  membrane associated [PMID 18763711]
- yfkN (BSU_07840): degradation of c-di-AMP
   product: cell wall-anchored 3'5' cyclic dinucleotide 3′ phosphodiesterase, degrades c-di-AMP
   EC: 3.1.4.16
   reaction: degrades c-di-AMP two 5′ AMP molecules [PMID 27414497]; nucleoside 2',3'-cyclic phosphate + H2O => nucleoside 3'-phosphate + H+ (according to UniProt); ribonucleoside 3'-phosphate + H2O => ribonucleoside + phosphate (according to UniProt); ribonucleoside 5'-phosphate + H2O => ribonucleoside + phosphate (according to UniProt)
   cofactors: Mn2+ [PMID 27414497]
   localization: extracellular (signal peptide) [PMID 18957862], the transmembrane domain serves as retention signal, attached to the cell wall [PMID 21800427, 22767609]
- yhcA (BSU_09010): secretion of cyclic di-AMP
   product: c-di-AMP exporter
   reaction: secretion of cyclic di-AMP [PMID 29588402]
   localization: cell membrane (according to UniProt)
- yqeK (BSU_25630): degradation of Ap4A, degradation of toxic side-products of nadD activity
   product: diphosphatase, Ap4A hydrolase
   reaction: symmetric cleavage of Ap4A [PMID 32152217]

Parent categories: Metabolism > Nucleotide metabolism
